MNXR153173: reaction in the MetaNetX namespace

Reaction: Coenzyme F390 (adenosine) (MNXM1103503) + H2O (WATER) = AMP (MNXM728294) + Coenzyme ferredoxin 420-2 (oxidized) (MNXM735034)
Not balanced or not checked.
Compounds:
- Coenzyme F390 (adenosine) (MNXM1103503; biggM:f390a)
- H2O (WATER; mnx:WATER), H2O, charge 0, SMILES [H]O[H]
- AMP (MNXM728294; chebi:456215), C10H12N5O7P, charge -2, SMILES NC1=NC=NC2=C1N=CN2[C@@H]1O[C@H](COP(=O)([O-])[O-])[C@@H](O)[C@H]1O
- Coenzyme ferredoxin 420-2 (oxidized) (MNXM735034; biggM:f420_2)

The same reaction in each source database:
- BiGG CF3Ha: AMP C10H12N5O7P + H+ + Coenzyme ferredoxin 420-2 (oxidized) = H2O H2O + Coenzyme F390 (adenosine)
